Enzastaurin, midostaurin, and lestaurtinib
Marine-Derived Bisindoles for Potent Selective Cancer Drug Discovery and Development. Mengwei Xu, et al. Molecules. 2024 Mar;29(5). PMC10935119, F9

Mechanisms of enzastaurin, midostaurin, and lestaurtinib. (FLT3: Fms-like TyrosineKinase-3, PKC: protein kinase C, PTEN: phosphatase and tensin homolog deleted on chromosome ten, PLC: phospholipase C, PI3K: phosphoinositide-3 kinase, AKT also known as PKB: protein kinase B, GSK3: glycogen synthase kinase 3, RAS/RAF/MEK/ERK: mitogen-activated protein kinase signaling pathway, STAT5: Signal transducer and activator of transcription 5, mTOR: mammalian target of rapamycin)

Possible Homo sapiens genes, matched automatically to the figure's text: PTEN, FLT3, MTOR
